AMP biosynthesis via salvage pathway in Shewanella oneidensis (strain ATCC 700550 / JCM 31522 / CIP 106686 / LMG 19005 / NCIMB 14063 / MR-1)

Class: Purine metabolism

Sub-pathway: AMP from ADP
Step 1 of 1: Adenylate kinase, gene adk (SO_2018), UniProt Q8EFF5, EC 2.7.4.3
  AMP + ATP = 2 ADP [RHEA:12973]
  Location: Cytoplasm
  Evidence for the pathway: by sequence model

Sub-pathway: AMP from adenine
Step 1 of 1: Adenine phosphoribosyltransferase, gene apt (SO_2012), UniProt Q8EFG1, EC 2.4.2.7
  AMP + diphosphate = 5-phospho-alpha-D-ribose 1-diphosphate + adenine [RHEA:16609]
  Location: Cytoplasm
  Evidence for the pathway: by sequence model
